Curated lipid reactions of one Mycobacterium tuberculosis H37Rv enzyme (SwissLipids):

1. di-(9Z)-octadecenoylglycerol + (9Z)-octadecenoyl-CoA => CoA + 1,2,3-tri-(9Z-octadecenoyl)-sn-glycerol (RHEA:45781)
2. hexadecan-1-ol + hexadecanoyl-CoA => hexadecyl hexadecanoate + CoA (RHEA:38168)

This is tgs2 (Probable diacyglycerol O-acyltransferase tgs2, P9WKC7), Mycobacterium tuberculosis H37Rv.